NAD(+) biosynthesis in Desulfitobacterium hafniense (strain DSM 10664 / DCB-2)

Class: Cofactor biosynthesis

Sub-pathway: deamido-NAD(+) from nicotinate D-ribonucleotide
Step 1 of 1: Probable nicotinate-nucleotide adenylyltransferase, gene nadD (Dhaf_4332), UniProt B8FUR7, EC 2.7.7.18
  nicotinate beta-D-ribonucleotide + ATP + H(+) = deamido-NAD(+) + diphosphate [RHEA:22860]
  Evidence for the pathway: by sequence model
